Organism: Mus musculus
Source: PhosphoSitePlus regulatory sites

Modified sites with a known effect (4):
- S28 phosphorylation: GLQPTRWsLRHSLFK | domain C2 | function: molecular association, regulation; intracellular localization | process: cell growth, inhibited | protein binding: CTLA-4 (induced) | PMID 24705298
- S32 phosphorylation: TRWSLRHsLFKKGHQ | domain C2 | function: molecular association, regulation; intracellular localization | process: cell growth, inhibited | protein binding: CTLA-4 (induced) | PMID 24705298
- S317 phosphorylation: GLQPGNIsPTSKLIS | function: molecular association, regulation; intracellular localization | protein binding: CTLA-4 (induced) | PMID 24705298
- S642 phosphorylation: IKSREDVsNFDPDFI | domain Pkinase_C | function: phosphorylation | process: cell differentiation, induced; transcription, inhibited | note: inhibits transcription of E-cadherin, induces phosphorylation of Klf4 | PMID 30154443

Protein: Prkch (protein kinase C, eta)
Protein type: EC 2.7.11.13; KINASE; Kinase, protein; Protein kinase, AGC; Protein kinase, Ser/Thr (non-receptor)
UniProt: P23298
